# TEAD1 (TEA domain transcription factor 1)

Organism: Homo sapiens
Source: OmniPath curated transcription factor targets

Targets, with the resources that list them (5):
- ATP6V0A2 (ATPase H+ transporting V0 subunit a2): CollecTRI, DoRothEA, TRRUST; PMID 15878913
- MSLN (mesothelin): CollecTRI, DoRothEA, DoRothEA-A, HTRI, HTRIdb, SIGNOR, TRRUST; PMID 17909009
- NAIP (NLR family apoptosis inhibitory protein): CollecTRI, DoRothEA, ExTRI, HOCOMOCO, NTNU.Curated, TRRUST; PMID 23994529
- PAX3 (paired box 3): CollecTRI, DoRothEA, TRRUST; PMID 21687713
- SRF (serum response factor): CollecTRI, DoRothEA, TRRUST; PMID 24344135
